MNXR115977: imidazol-5-yl lactate dehydrogenase

Reaction: 3-(imidazol-5-yl)pyruvate + NAD(P)H = NAD(P) + (S)-3-(imidazol-5-yl)lactate
Not balanced or not checked.
Compounds:
- 3-(imidazol-5-yl)pyruvate (MNXM1103; chebi:58133), C6H5N2O3, charge -1, SMILES O=C([O-])C(=O)CC1=CN=CN1
- NAD(P)H (MNXM162231; metacycM:NADH-P-OR-NOP), C21H26N7O14P2*, charge -2, SMILES [*]O[C@@H]1[C@H](O)[C@@H](COP(=O)([O-])OP(=O)([O-])OC[C@H]2O[C@@H](N3C=CCC(C(N)=O)=C3)[C@H](O)[C@@H]2O)O[C@H]1N1C=NC2=C1N=CN=C2N
- NAD(P) (MNXM137; metacycM:NAD-P-OR-NOP), C21H25N7O14P2*, charge -1, SMILES [*]O[C@@H]1[C@H](O)[C@@H](COP(=O)([O-])OP(=O)([O-])OC[C@H]2O[C@@H]([N+]3=CC=CC(C(N)=O)=C3)[C@H](O)[C@@H]2O)O[C@H]1N1C=NC2=C(N)N=CN=C21
- (S)-3-(imidazol-5-yl)lactate (MNXM732015; chebi:57752), C6H7N2O3, charge -1, SMILES O=C([O-])[C@@H](O)CC1=CN=CN1
EC numbers: 1.1.1.111 (3-(imidazol-5-yl)lactate dehydrogenase)

The same reaction in each source database:
- MetaCyc IMILACTDEHYDROG-RXN: 3-(imidazol-5-yl)lactate + NAD(P)+ <=> 3-(imidazol-5-yl)pyruvate + NAD(P)H + H+
- ModelSEED rxn19925 (imidazol-5-yl lactate dehydrogenase; (S)-3-(imidazol-5-yl)lactate:NAD(P)+ oxidoreductase; 3-(imidazol-5-yl)lactate dehydrogenase; IMILACTDEHYDROG-RXN.c): Imidazole lactate + NAD-P-OR-NOP = 2 H+ + Imidazole pyruvate + NADH-P-OR-NOP
- ModelSEED rxn19927 (imidazol-5-yl lactate dehydrogenase; (S)-3-(imidazol-5-yl)lactate:NAD(P)+ oxidoreductase; 3-(imidazol-5-yl)lactate dehydrogenase; IMILACTDEHYDROG-RXN.e): Imidazole lactate + NAD-P-OR-NOP = 2 H+ + Imidazole pyruvate + NADH-P-OR-NOP
